Heart contraction enabled by tnnt2a Drer
GO-CAM causal activity model. Organism: Danio rerio.

Activities:
1. activity of tnnt2a [PMID 33924051]
   is causally upstream of or within heart looping [PMID 33924051]

2. activity of tnnt2a [PMID 33924051]
   is causally upstream of or within heart contraction [PMID 33924051]

3. activity of tnnt2a [PMID 33924051]
   is causally upstream of or within intracellular calcium ion homeostasis [PMID 33924051]
Other statements:
- heart contraction
- molecular_function
- tnnt2a

Gene products: tnnt2a